MNXR192932: reaction in the MetaNetX namespace

Reaction: S-adenosyl-L-homocysteine + (1S)-1-[(2S)-2-amino-4-methylpentanamido]ethyl(methoxy)phosphinate = hydrogen (1S)-1-[(2S)-2-amino-4-methylpentanamido]ethylphosphonate + S-adenosyl-L-methionine
Mass and charge balanced.
Compounds:
- S-adenosyl-L-homocysteine (MNXM1102167; chebi:57856), C14H20N6O5S, charge 0, SMILES NC1=NC=NC2=C1N=CN2[C@@H]1O[C@H](CSCC[C@H]([NH3+])C(=O)[O-])[C@@H](O)[C@H]1O
- (1S)-1-[(2S)-2-amino-4-methylpentanamido]ethyl(methoxy)phosphinate (MNXM1132210; metacycM:CPD-22779), C9H22N2O4P, charge 1, SMILES COP(=O)(O)[C@@H](C)NC(=O)[C@@H]([NH3+])CC(C)C
- hydrogen (1S)-1-[(2S)-2-amino-4-methylpentanamido]ethylphosphonate (MNXM1132209; metacycM:CPD-22778), C8H19N2O4P, charge 0, SMILES CC(C)C[C@H]([NH3+])C(=O)N[C@H](C)P(=O)([O-])O
- S-adenosyl-L-methionine (MNXM1363767; chebi:59789), C15H23N6O5S, charge 1, SMILES C[S+](CC[C@H]([NH3+])C(=O)[O-])C[C@H]1O[C@@H](N2C=NC3=C2N=CN=C3N)[C@H](O)[C@@H]1O
EC numbers: 2.1.1.M5

The same reaction in each source database:
- MetaCyc RXN-21177: S-adenosyl-L-methionine + hydrogen (1S)-1-[(2S)-2-amino-4-methylpentanamido]ethylphosphonate => S-adenosyl-L-homocysteine + (1S)-1-[(2S)-2-amino-4-methylpentanamido]ethyl(methoxy)phosphinate
